Reaction: (13S)-hydroperoxy-(9Z,11E)-octadecadienoate (MNXM1104179) [side 1] + H(+) (MNXM1) [side 2] + ADP (MNXM40333) [side 2] + phosphate (MNXM9) [side 2] = (13S)-hydroperoxy-(9Z,11E)-octadecadienoate (MNXM1104179) [side 2] + ATP (MNXM3) [side 2] + H2O (WATER) [side 2]
Mass and charge balanced. Transport between compartments.
Compounds:
- (13S)-hydroperoxy-(9Z,11E)-octadecadienoate (MNXM1104179; chebi:57466), C18H31O4, charge -1, SMILES CCCCC[C@@H](/C=C/C=C\CCCCCCCC(=O)[O-])OO
- H(+) (MNXM1; mnx:PROTON), H, charge 1, SMILES [H+]
- ADP (MNXM40333; chebi:456216), C10H12N5O10P2, charge -3, SMILES NC1=NC=NC2=C1N=CN2[C@@H]1O[C@H](COP(=O)([O-])OP(=O)([O-])[O-])[C@@H](O)[C@H]1O
- phosphate (MNXM9; chebi:43474), HO4P, charge -2, SMILES [H]OP(=O)([O-])[O-]
- ATP (MNXM3; chebi:30616), C10H12N5O13P3, charge -4, SMILES NC1=NC=NC2=C1N=CN2[C@@H]1O[C@H](COP(=O)([O-])OP(=O)([O-])OP(=O)([O-])[O-])[C@@H](O)[C@H]1O
- H2O (WATER; mnx:WATER), H2O, charge 0, SMILES [H]O[H]

The same reaction in each source database:
- BiGG: ADP C10H12N5O10P2 [cytosol] + H+ [cytosol] + Phosphate [cytosol] + 13(S)-HPODE(1-) [extracellular] = ATP C10H12N5O13P3 [cytosol] + H2O H2O [cytosol] + 13(S)-HPODE(1-) [cytosol]
- VMH: Water [cytosol] + ATP [cytosol] + 13-L-Hydroperoxylinoleic acid [cytosol] => h [cytosol] + ADP [cytosol] + hydrogenphosphate [cytosol] + 13-L-Hydroperoxylinoleic acid [extracellular]

Names: Transport of 13(S)-HPODE, Active

Source identifiers: BiGG C04717ATP, VMH C04717ATP
MetaNetX MNXR154945
